DDNU (cpd04046) in ModelSEED biochemistry

formula C14H10Cl2, charge 0, mass 248.0; SMILES C=C(c1ccc(Cl)cc1)c1ccc(Cl)cc1; InChIKey IEAUXBMXWDAYID-UHFFFAOYSA-N

Synonyms: unsym-Bis(4'-chlorophenyl)ethylene

KEGG C06642

Formed in:
- DDMS <=> H+ + Cl- + DDNU (rxn03686, EC 4.5.1.-)
- DDOH <=> H2O + DDNU (rxn03775)